Relations of Homo sapiens SAPCD1 in Comparative Toxicogenomics Database, through Pathway Commons

SAPCD1 is affected by 2,2',5,5'-tetrachlorobiphenyl [PMID 36804509]; CH-223191 [PMID 29704546]; Lactic Acid [PMID 30851411]; acrylamide [PMID 32763439]; benzo[a]pyrene [PMID 26238291, 27901495]; benzo[a]pyrene diol epoxide I [PMID 26238291]; bis(2-ethylhexyl) phthalate [PMID 31163220]; butanal [PMID 26079696]; cyclosporin A [PMID 25562108]; sodium arsenite [PMID 34032870]; sunitinib [PMID 31533062]; trichostatin A [PMID 24935251]; valproic acid [PMID 24935251, 25979313].